MAG2 (SGD:S000004419)
GO-CAM causal activity model. Organism: Saccharomyces cerevisiae S288C.

Annotated activities:
- MAG2 acts in protein monoubiquitination (part of nonfunctional rRNA decay) [PMID 30893611]
- MAG2 has ubiquitin protein ligase activity; part of nonfunctional rRNA decay; primary input RPS3 [PMID 30893611]
- MAG2 has zinc ion binding [PMID 30358795]
Other statements:
- MAG2 (located in cytoplasm) [PMID 14562095]